One subsystem of Kulyashov2020 - Genome-Scale Metabolic Model for Geobacillus icigianus (BioModels BIOMD0000001091), a genome-scale metabolic model of Geobacillus icigianus: 5 reactions and 6 genes.
The model assigns no subsystems; reactions are grouped by the KEGG pathway of their KEGG reaction, so a group may be only a fragment of its pathway.

1. Biotinyl-5'-AMP:apo-[carboxylase] ligase (AMP-forming), EC 6.3.4.9, 6.3.4.15, 6.3.4.10, 6.3.4.11
   Biotinyl-5-AMP + Apo-[carboxylase] <-> AMP + Holo-[carboxylase] + H+  (cytosol)
   Genes: KFX33665.1

2. biotin:CoA ligase (AMP-forming), EC 6.3.4.11, 6.3.4.15, 6.3.4.9, 6.2.1.11, 6.3.4.10
   Biotinyl-5-AMP + PPi -> ATP + BIOT  (cytosol)
   Genes: KFX33665.1

3. 6-Carboxyhexanoyl-CoA:L-alanine C-carboxyhexanoyltransferase (decarboxylating), EC 2.3.1.47
   L-Alanine + H+ + Pimeloyl-CoA -> 8-Amino-7-oxononanoate + CO2 + CoA  (cytosol)
   Genes: EP10_04070 and KFX35436.1

4. S-Adenosyl-L-methionine:8-amino-7-oxononanoate aminotransferase, EC 2.6.1.62
   8-Amino-7-oxononanoate + S-Adenosyl-L-methionine <-> S-Adenosyl-4-methylthio-2-oxobutanoate + 7-8-Diaminononanoate  (cytosol)
   Genes: EP10_03720 and KFX35503.1

5. 7,8-Diaminononanoate:carbon-dioxide cyclo-ligase, EC 6.3.3.3
   ATP + CO2 + 7-8-Diaminononanoate -> ADP + Dethiobiotin + 3 H+ + Phosphate  (cytosol)
   Genes: EP10_03715

Genes: KFX33665.1, EP10_03720, KFX35503.1, EP10_03715, EP10_04070, KFX35436.1

Subsystem: Biotin metabolism